SYT5: pathway-derived functional interactions
Reactome functional interaction network. Organism: Homo sapiens.

- SYT5 is acted on by [catalysis, same complex, shared input] STX1A, VAMP2.
- SYT5 is functionally linked, without direction, to [same complex, shared input] SNAP25.
- SYT5 is functionally linked, without direction, to [shared input] INS, STXBP1.